LY86: innate immunity interactions
Curated in InnateDB. Organism: Homo sapiens.

CD180 physically interacts with LY86 (physical interaction). x-ray crystallography, PMID 21959264; coimmunoprecipitation, PMID 9763566; molecular sieving, PMID 21857663
IRF8 interacts with LY86 (physical association). chromatin immunoprecipitation assay, B cell, Burkitt lymphoma cell line, PMID 22096565
LY86 interacts with LY96 (physical association). anti tag coimmunoprecipitation, epithelial cell, embryonic kidney cell line, PMID 15852007; anti tag coimmunoprecipitation, PMID 19060881
LY86 physically interacts with TLR4 (physical interaction). anti tag coimmunoprecipitation, B-lymphoblast, PMID 11584270